Potential functional outcomes of hEXO1-14-3-3 association in the DDR
14-3-3 checkpoint regulatory proteins interact specifically with DNA repair protein human exonuclease 1 (hEXO1) via a semi-conserved motif. Sofie Dabros Andersen, et al. DNA Repair (Amst). ;11(3):267-277. PMC4586177, F6

Potential functional outcomes of hEXO1-14-3-3 association in the DDR. Model of three plausible outcomes hEXO1/14-3-3 association presumed to indirectly regulate hEXO1 excision activity upon DNA damage induction. (A) Extensive 5′ → 3′ DNA resection by hEXO1 at the DNA damage site is possibly hindered by protein phosphorylation and subsequent binding by 14-3-3 proteins, mediating its ubiquitination and degradation. (B) Active hEXO1 at the DNA damage site is initially phosphorylated or otherwise modified which enables 14-3-3 binding. Chk1 is also phosphorylated in response to DNA damage and associates specifically with 14-3-3 proteins. 14-3-3 scaffolding of Chk1 and hEXO1 could mediate further phosphorylation of hEXO1 by Chk1 inhibiting its activity and preventing excessive DNA resection at the damage site. (C) Binding of hEXO1 by 14-3-3 might be related to inhibition of its apoptotic signaling ability, either mediated by nuclear export or altered protein affinity towards other binding partners in the apoptotic pathway.

Automatic matches of the figure's words to Homo sapiens gene names (unchecked): ATRIP, ATR, YWHAQ
